Organism: Saccharomyces cerevisiae S288C
Assembly: Heterodimer

Components:
- TAD2 (tRNA-specific adenosine-34 deaminase catalytic subunit TAD2, UniProt P47058), 1 copy
- TAD3 (tRNA-specific adenosine-34 deaminase regulatory subunit TAD3, UniProt Q9URQ3), 1 copy

EC: 3.5.4.33
Rhea reactions: RHEA:43168
Evidence: physical interaction evidence used in manual assertion (ECO:0000353); intact:EBI-2478939
References: PMID 23633143

Complex: tRNA-specific adenosine-34 deaminase complex
Complex Portal accession: CPX-1742
Also called: tRNA-specific adenosine deaminase; tRNA A:34 deaminase; tRNA:A34 deaminase; Tad2p/ADAT2-Tad3p/ADAT3 complex; Tad2p-Tad3p

Deaminates adenosine-34 (wobble position) to inosine in double-stranded tRNA. When present at the wobble position, inosine can pair degenerately with uracil, cytosine, or adenosine, enabling a single tRNA to recognize up to three different codons.

Properties: Complex m.w.=70kDa

Gene Ontology: tRNA wobble adenosine to inosine editing (GO:0002100); tRNA-specific adenosine-34 deaminase activity (GO:0052717); tRNA-specific adenosine-34 deaminase complex (GO:0052718)